References for The Organic Solute Transporter (OST) Family (TC 2.A.82)

Ballatori, N., W.V. Christian, S.G. Wheeler, and C.L. Hammond. (2013). The heteromeric organic solute transporter, OSTα-OSTβ/SLC51: A transporter for steroid-derived molecules. Mol Aspects Med 34: 683-692.
Best, D. and I.R. Adams. (2009). Sdmg1 is a component of secretory granules in mouse secretory exocrine tissues. Dev Dyn 238: 223-231.
Best, D., D.A. Sahlender, N. Walther, A.A. Peden, and I.R. Adams. (2008). Sdmg1 is a conserved transmembrane protein associated with germ cell sex determination and germline-soma interactions in mice. Development 135: 1415-1425.
Christian WV., Li N., Hinkle PM. and Ballatori N. (2012). beta-Subunit of the Ostalpha-Ostbeta organic solute transporter is required not only for heterodimerization and trafficking but also for function. J Biol Chem. 287(25):21233-43.
Christian, W.V. and P.M. Hinkle. (2017). Global functions of extracellular, transmembrane and cytoplasmic domains of organic solute transporter β subunit. Biochem. J. [Epub: Ahead of Print]
Dawson, P.A., M. Hubbert, J. Haywood, A.L. Craddock, N. Zerangue, W.V. Christian, and N. Ballatori. (2005). The heteromeric organic solute transporter α-β, Ostα-Ostβ, is an ileal basolateral bile acid transporter. J. Biol. Chem. 280: 6960-6968.
Dawson, P.A., M.L. Hubbert, and A. Rao. (2010). Getting the mOST from OST: Role of organic solute transporter, OSTα-OSTbeta, in bile acid and steroid metabolism. Biochim. Biophys. Acta. 1801: 994-1004.
Farwell, S.L., D. Kanyi, M. Hamel, J.B. Slee, E.A. Miller, M.D. Cipolle, and L.J. Lowe-Krentz. (2016). Heparin Decreases in Tumor Necrosis Factor α (TNFα)-induced Endothelial Stress Responses Require Transmembrane Protein 184A and Induction of Dual Specificity Phosphatase 1. J. Biol. Chem. 291: 5342-5354.
Ferrada, E. and G. Superti-Furga. (2022). A structure and evolutionary-based classification of solute carriers. iScience 25: 105096.
Liu, B., H. Yu, Q. Yang, L. Ding, F. Sun, J. Qu, W. Feng, Q. Yang, W. Li, and F. Fu. (2022). Zinc Transporter ZmLAZ1-4 Modulates Zinc Homeostasis on Plasma and Vacuolar Membrane in Maize. Front Plant Sci 13: 881055.
Murphy, W.A., J.J. Beaudoin, T. Laitinen, N. Sjöstedt, M.M. Malinen, H. Ho, P.W. Swaan, P. Honkakoski, and K.L. Brouwer. (2021). Identification of Key Amino Acids that Impact Organic Solute Transporter Alpha/Beta (OSTα/β). Mol Pharmacol. [Epub: Ahead of Print]
Rasmussen, R.N., K.V. Christensen, R. Holm, and C.U. Nielsen. (2019). Nfat5 is involved in the hyperosmotic regulation of Tmem184b: a putative modulator of ibuprofen transport in renal MDCK I cells. FEBS Open Bio 9: 1071-1081.
Seward, D.J., A.S. Koh, J.L. Boyer, and N. Ballatori. (2003). Functional complementation between a novel mammalian polygenic transport complex and an evolutionarily ancient organic solute transporter, OSTα-OSTbeta. J. Biol. Chem. 278: 27473-27482.
Wang, W., D.J. Seward, L. Li, J.L. Boyer, and N. Ballatori. (2001). Expression cloning of two genes that together mediate organic solute and steroid transport in the liver of a marine vertebrate. Proc. Natl. Acad. Sci. USA 98: 9431-9436.